Postulated mechanism of FWFE on modulating insulin signaling and inflammation pathway in TNF-Alpha-induced insulin resistant FL83B cells
Fraction from Wax Apple [Syzygium samarangense (Blume) Merrill and Perry] Fruit Extract Ameliorates Insulin Resistance via Modulating Insulin Signaling and Inflammation Pathway in Tumor Necrosis Factor α-Treated FL83B Mouse Hepatocytes. Szu-Chuan Shen, et al. Int J Mol Sci. 2012;13(7):8562-8577. PMC3430251, Figure 5

Postulated mechanism of FWFE on modulating insulin signaling and inflammation pathway in TNF-α-induced insulin resistant FL83B cells.

Candidate Homo sapiens genes, from OCR of the figure and alias matching: MAPK10, SLC2A1, MAPK8, SLC2A2, TNF, AKT3, AKT1, MAPK9, IRS1, PIK3R6, PIK3R4, PIK3CA, AKT2, PIK3CD, PIK3R3, PIK3R5, PIK3CB, PIK3CG
